Erythromycin Action Pathway
Source: PathBank, through Pathway Commons. Organism: Homo sapiens.
Genes (0): 
Small molecules (3): ATP; adenosine 5'-monophosphate; diphosphate(4-)
The pairs below are inferred automatically from reactions and complexes. Any citations are for those, not for the pair itself.

Network:
- ATP is used to produce adenosine 5'-monophosphate, diphosphate(4-).